Murein tripeptide ABC transporter complex
Organism: Escherichia coli K-12
Complex Portal accession: CPX-4343
Also called: OppBCDFMppA complex
Assembly: Heteropentamer

High affinity transporter of the cell wall component murein tripeptide (Mtp, l-Ala-gamma-D-Glu-meso-diaminopimelic acid, CHEBI:61564), which contains a D-amino acid and a gamma-peptide linkage. Diaminopimelic acid (DAP) is then used for peptidoglycan biosynthesis.Import allows recycling of DAP from either exogenous sources or DAP that is released by the N-acetylmuramoyl-l-alanine amidase AmiD (P75820) outer membrane amidase into the periplasm during cell growth. Member of the ATP-binding cassette (ABC) transporter family, prokaryote-type (PK-type) subfamily.

Properties: ATP-binding cassette (ABC) transporters are integral membrane proteins that actively transport molecules across the lipid membrane against a concentration gradient, using the energy derived from the hydrolysis of ATP. ABC transporters are composed of two transmembrane domains (TMDs) which are the integral membrane proteins and two nucleotide binding domain (NBDs) proteins associated with the TMDs on one side of the membrane. The TMDs form the transport channel and consist of several membrane-spanning alpha-helices. The NBDs bind and hydrolyse ATP. ATP binding induces conformational changes in the NBDs, forcing them into closer contact and forming the characteristic nucleotide sandwich dimer. This then causes a conformational change in the TMDs which results in the opening of the transport channel. The PK-type ABC transporters are importers that require additional periplasmic binding proteins to recruit substrates from the extracellular space and deliver them to the core transporter. Typically each component in PK-type ABC transporters is a separate protein, arising from an individual gene in an operon coding for the complete transporter.

Gene Ontology: ATP-binding cassette (ABC) transporter complex, substrate-binding subunit-containing (GO:0055052); ATP binding (GO:0005524); tripeptide import across plasma membrane (GO:0140207); tripeptide transmembrane transporter activity (GO:0042937); membrane (GO:0016020); ATPase activity (GO:0016887); peptidoglycan peptide transmembrane transporter activity (GO:0015640)

Components:
1. oppB (Oligopeptide transport system permease protein OppB, UniProt P0AFH2), 1 copy
2. oppC (Oligopeptide transport system permease protein OppC, UniProt P0AFH6), 1 copy
3. oppD (Oligopeptide transport ATP-binding protein OppD, UniProt P76027), 1 copy
4. mppA (Periplasmic murein peptide-binding protein MppA, UniProt P77348), 1 copy
5. oppF (Oligopeptide transport ATP-binding protein OppF, UniProt P77737), 1 copy

Ligands: L-Ala-gamma-D-Glu-meso-diaminopimelic acid, CHEBI:61564
EC: 3.6.3
Evidence: biological system reconstruction evidence based on inference from background scientific knowledge used in manual assertion (ECO:0005547)
References: PMID 18634750, PMID 21705338